Impacts of Cholesterol, Oxysterols, and Cholesterol Lowering Dietary Compounds on the Immune System
The Impacts of Cholesterol, Oxysterols, and Cholesterol Lowering Dietary Compounds on the Immune System. Rintaro Yanagisawa, et al. Int J Mol Sci. 2022 Oct;23(20):12236. PMC9602982, F2

The role of sterol regulatory element-binding protein (SREBP)/SREBP-cleavage-activating protein (SCAP) in the regulation of cholesterol synthesis. When the levels of intracellular cholesterol are low, SREBP-2/SCAP complex is transported from endoplasmic reticulum (ER) to the Golgi apparatus and processed to release the NH2-terminal fragment of SREBP-2 (nSREBP-2). nSREBP-2 is translocated into the nucleus to induce expression of genes related with mevalonate pathway, that increasing cholesterol synthesis. When the levels of intracellular cholesterol are high, SCAP forms a complex with insulin-induced gene 1 (INSIG1) and SREBP-2, and remains inactive in the ER. Oxysterols bind INSIG, that also leads to form the SREBP-2/SCAP/INSIG complex and thereby prevents SREBP-2 processing. Several polyphenols, e.g., epigallocatechin gallate (EGCG) and luteolin, and soy protein derived peptides, could inhibit SREBP2 expression, reducing cholesterol synthesis. A soy-derived flavonoid, genistein, inhibits the processing and the nuclear translocation of SREBP2.

Possible Homo sapiens genes, matched automatically to the figure's text: SCAP, HMGCR, DHCR7
Possible Mus musculus genes, matched automatically to the figure's text: Scap, Hmgcr, Cyp51, Dhcr7
